Organism: Lactobacillus plantarum WCFS1
Source: RegPrecise 3
Regulator type: RNA regulatory element
Size: 2 genes in 1 operons
Method: comparative genomics reconstruction; positions are relative to the first gene's start codon

Regulated operons:
- rplJ-rplL. Element: GTTAAGTAATATCTC... at -142 (score 73.1). Genes: rplJ (lp_0621): 50S ribosomal protein L10; rplL (lp_0622): LSU ribosomal protein L7/L12 (P1/P2).

Regulon: L10_leader regulon
Biological process: Ribosome biogenesis
Regulator family: RF00557
Regulog: L10_leader - Lactobacillaceae
